SynGO synapse annotation of Mapk10
Organism: Rattus norvegicus
Type: Gene Ontology causal activity model
Rationale: Fig.2: "Golgi-associated JNK3 mediates stress-induced reduction of surface AMPAR" - "Given that the palmitoylation of JNK3 in primary neurons was increased after NMDA treatment (Fig. 1F), we investigated whether JNK3 inhibited stress-induced secretory trafficking in neurons by monitoring the trafficking of AMPAR GluR1 in response to NMDA-induced neuronal stress" - "A significant and gradual reduction of surface, but not total, GluR1 was detected in rat hippocampal or cortical neurons challenged with NMDA despite the presence of the JNK inhibitors SP600125 or NIMoE (Fig. 2C and fig. S6, B and C). This reduction of surface GluR1 was mostly prevented by short hairpin RNA (shRNA)-mediated knockdown of endogenous JNK3 (Fig. 2D), which could be reversed by overexpressing the shRNA-resistant kinase-deficient JNK3 mutant (JNK3 KD) but not the kinase-deficient JNK3 KD-CS mutant, which cannot be palmitoylated (Fig. 2E)." 23/2/2018 PIm - The application of NMDA places this data in synaptic context.. Experimental description: From "MATERIALS AND METHODS" Cell culture and materials: ...Primary cortical or hippocampal neuronal cultures were prepared from Wistar rat (University of British Columbia Animal Care Centre) brains at embryonic days 18 to 19... The GFP-tagged GluR1 wild-type and the C585S mutant constructs were a gift from R. Huganir. The constructs expressing FLAG-JNK1, FLAG-JNK2, FLAG-JNK3, BDNF-GFP, and VSVGts045-CFP (cyan fluorescent protein) were purchased from Addgene. The expression construct of rat Sac1 was purchased from OriGene....
Gene products: Mapk10

Annotated activities:
1. activity of Mapk10 [PMID 23838184]
   part of: neurotransmitter receptor transport to postsynaptic membrane (occurs in glutamatergic synapse (part of hippocampal formation)) [PMID 23838184]